Reaction: PMF [side 1] + L-histidine [side 2] + L-citrulline [side 1] = PMF [side 2] + L-histidine [side 1] + L-citrulline [side 2]
Mass and charge balanced. Transport between compartments.
Compounds:
- PMF (MNXM01; mnx:PMF), H, charge 1, SMILES [H+]
- L-histidine (MNXM1107769; chebi:57595), C6H9N3O2, charge 0, SMILES [NH3+][C@@H](CC1=CNC=N1)C(=O)[O-]
- L-citrulline (MNXM732471; chebi:57743), C6H13N3O3, charge 0, SMILES NC(=O)NCCC[C@H]([NH3+])C(=O)[O-]

The same reaction in each source database:
- BiGG: L-Histidine [cytosol] + H+ [mitochondrion] + L-Citrulline [mitochondrion] = L-Citrulline [cytosol] + H+ [cytosol] + L-Histidine [mitochondrion]

Names: Mitochondrial Carrier (MC)
EC numbers: 2.A.29.19.1
Source identifiers: BiGG r2409
MetaNetX MNXR106288
